L-tryptophyl-[protein] (cpd42861) in ModelSEED biochemistry

Consumed in:
- Geranyldiphosphate + L-tryptophyl-[protein] <=> PPi + (2S,3R)-3-geranyl-2,3-dihydro-2,N(alpha)-cyclo-L-tryptophyl-[protein] (rxn54670)
- Farnesyldiphosphate + L-tryptophyl-[protein] <=> PPi + (2S,3R)-3-farnesyl-2,3-dihydro-2,N(alpha)-cyclo-L-tryptophyl-[protein] (rxn56519)